MNXR150084: 22alpha-hydroxysteroid 23-monooxygenase

Reaction: (22S)-22-hydroxycampest-4-en-3-one (MNXM1371528) + a reduced flavin (MNXM728238) + O2 (MNXM735438) = (22R,23R)-22,23-dihydroxycampest-4-en-3-one (MNXM1371908) + an oxidized flavin (MNXM729100) + H2O (WATER)
Not balanced or not checked.
Compounds:
- (22S)-22-hydroxycampest-4-en-3-one (MNXM1371528; chebi:72330), C28H46O2, charge 0, SMILES CC(C)[C@H](C)C[C@H](O)[C@@H](C)[C@H]1CC[C@H]2[C@@H]3CCC4=CC(=O)CC[C@]4(C)[C@H]3CC[C@]12C
- a reduced flavin (MNXM728238; chebi:62787), C12H11N4O2*, charge 0, SMILES [*]N1C2=CC(C)=C(C)C=C2NC2=C1NC(=O)NC2=O
- O2 (MNXM735438; chebi:15379), O2, charge 0, SMILES O=O
- (22R,23R)-22,23-dihydroxycampest-4-en-3-one (MNXM1371908; chebi:80402), C28H46O3, charge 0, SMILES CC(C)[C@H](C)[C@@H](O)[C@H](O)[C@@H](C)[C@H]1CC[C@H]2[C@@H]3CCC4=CC(=O)CC[C@]4(C)[C@H]3CC[C@]12C
- an oxidized flavin (MNXM729100; chebi:60531), C12H8N4O2*, charge -1, SMILES [*]N1C2=CC(C)=C(C)C=C2N=C2C(=O)[N-]C(=O)N=C21
- H2O (WATER; mnx:WATER), H2O, charge 0, SMILES [H]O[H]
EC numbers: 1.14.14.147 (22alpha-hydroxysteroid 23-monooxygenase)

The same reaction in each source database:
- MetaCyc RXN-11530: (22S)-22-hydroxy-campest-4-en-3-one + a reduced [NADPH-hemoprotein reductase] + dioxygen => (22R,23R)-22,23-dihydroxy-campest-4-en-3-one + an oxidized [NADPH-hemoprotein reductase] + H2O
